A compound

Properties
  Formula: C37H56N8O9
  Exact mass: 756.417
  Mol weight: 756.8887
  Sequence: 0 Tyr  1 Gly  2 Gln  3 Ile  4 Ser  5 Pro  6 Leu (Cyclization: 0-6)
  Type: NRP
  Organism: Nostoc sp. ATCC 53789
  Gene: 0-2 NcpA [UP:Q84BC8]; 3-6 NcpB [UP:Q84BC7]

The compound described above: Nostocyclopeptide A1
KEGG compound C15723

Comment
  5 Pro is modified by 4-methyl. (i.e. 4-Methylproline, MePro)

Cross-references
  PubChem: 47205049
  ChEBI: 80053
  NIKKAJI: J1.488.156E
